Unc5d
Organism: Mus musculus
Protein name: Netrin receptor UNC5D

Receptors in cell-cell communication lists:
1. Flrt1 (Leucine-rich repeat transmembrane protein FLRT1): listed by ConnectomeDB2025; PMID 26633812
2. Flrt2 (Leucine-rich repeat transmembrane protein FLRT2): listed by ConnectomeDB2025; PMID 21673655, 26633812
3. Flrt3 (Leucine-rich repeat transmembrane protein FLRT3): listed by ConnectomeDB2025; PMID 26633812